# Monocytes/macrophages
Organism: Homo sapiens
Source: UniProt tissue, tissue

Members (4):
- CD81, DNASE2, NLRP1, SSC5D